Nab1: innate immunity interactions
Curated in InnateDB. Organism: Mus musculus.

Nab1 interacts with Alas1 (transcriptional regulation; Alas1 dna). chromatin immunoprecipitation assay, hepatoma cell line, PMID 21044876